EC 2.7.7.9: UTP--glucose-1-phosphate uridylyltransferase

Other names: glucose-1-phosphate uridylyltransferase; UDP-glucose diphosphorylase; UDP-glucose pyrophosphorylase
Class: Transferases (EC 2.-.-.-) > Transferring phosphorus-containing groups (EC 2.7.-.-) > Nucleotidyltransferases (EC 2.7.7.-)
Reaction catalysed:
- alpha-D-glucose 1-phosphate + UTP + H(+) = UDP-alpha-D-glucose + diphosphate
Rhea reactions: alpha-D-glucose 1-phosphate + UTP + H(+) = UDP-alpha-D-glucose + diphosphate (RHEA:19889)
Cofactors recorded on its proteins: Mg(2+) (8), Mn(2+) (2), Co(2+) (1)
Pathways recorded on its proteins:
- Carbohydrate metabolism; nucleotide-sugar metabolism (20)
- Glycolipid metabolism; diglucosyl-diacylglycerol biosynthesis (16)
- Bacterial outer membrane biogenesis; lipopolysaccharide biosynthesis (6)
- Glycan biosynthesis; glycogen biosynthesis (5)
- Capsule biogenesis; capsule polysaccharide biosynthesis (3)
- Nucleotide-sugar biosynthesis; UDP-N-acetyl-alpha-D-glucosamine biosynthesis; UDP-N-acetyl-alpha-D-glucosamine from N-acetyl-alpha-D-glucosamine 1-phosphate (2)
- Cell surface structure biogenesis; S-layer biogenesis (1)
- Nucleotide-sugar biosynthesis; UDP-N-acetyl-alpha-D-glucosamine biosynthesis; N-acetyl-alpha-D-glucosamine 1-phosphate from alpha-D-glucosamine 6-phosphate (route II) (1)
- Carbohydrate metabolism; galactose metabolism (1)

Swiss-Prot proteins (75 in 58 organisms):
- Arabidopsis thaliana (Mouse-ear cress): GLCNAC1PUT2 (O64765), UGP1 (P57751), UGP2 (Q9M9P3), UGP3 (F4IY62)
- Astragalus penduliflorus (Mountain lentil): UGP (Q9LKG7)
- Bacillus subtilis (strain 168): gtaB (Q05852), yngB (O31822), ytdA (P42407)
- Bos taurus (Bovine): UGP2 (Q07130)
- Candida albicans (strain SC5314 / ATCC MYA-2876) (Yeast): UGP1 (Q59KI0)
- Cricetulus griseus (Chinese hamster) (Cricetulus barabensis griseus): UGP2 (O35156)
- Dictyostelium discoideum (Social amoeba): uppA (P08800), ugpB (Q54YZ0)
- Encephalitozoon cuniculi (strain GB-M1) (Microsporidian parasite): UGP1 (Q8SSC5)
- Escherichia coli (strain K12): galF (P0AAB6), galU (P0AEP3)
- Escherichia coli O157:H7: galF (P0AAB7), galU (P0AEP5)
- Escherichia coli O6:H1 (strain CFT073 / ATCC 700928 / UPEC): galU (P0AEP4)
- Haemophilus ducreyi (strain 35000HP / ATCC 700724): galU (Q9F664)
- Haemophilus influenzae (strain ATCC 51907 / DSM 11121 / KW20 / Rd): galU (P44878)
- Haloferax volcanii (strain ATCC 29605 / DSM 3757 / JCM 8879 / NBRC 14742 / NCIMB 2012 / VKM B-1768 / DS2) (Halobacterium volcanii): aglF (D4GYH1)
- Homo sapiens (Human): UGP2 (Q16851)
- Hordeum vulgare (Barley): Q43772
- Klebsiella pneumoniae: galF (Q48447)
- Komagataeibacter xylinus (Gluconacetobacter xylinus): celA (P27897)
- Methanocaldococcus jannaschii (strain ATCC 43067 / DSM 2661 / JAL-1 / JCM 10045 / NBRC 100440) (Methanococcus jannaschii): MJ1334 (Q58730)
- Mus musculus (Mouse): Ugp2 (Q91ZJ5)
- Musa acuminata (Banana) (Musa cavendishii): UGPA (Q9SDX3)
- Mycoplasmoides genitalium (strain ATCC 33530 / DSM 19775 / NCTC 10195 / G37) (Mycoplasma genitalium): galU (P47691)
- Mycoplasmoides pneumoniae (strain ATCC 29342 / M129 / Subtype 1) (Mycoplasma pneumoniae): galU (P75124)
- Pseudomonas aeruginosa: galU (Q59633)
- Pseudomonas aeruginosa (strain ATCC 15692 / DSM 22644 / CIP 104116 / JCM 14847 / LMG 12228 / 1C / PRS 101 / PAO1): galU (Q9I291)
- Pyrus pyrifolia (Chinese pear) (Pyrus serotina): O64459
- Rhizobium meliloti (strain 1021) (Ensifer meliloti) (Sinorhizobium meliloti): exoN (P33696)
- Saccharomyces cerevisiae (strain ATCC 204508 / S288c) (Baker's yeast): UGP1 (P32861), YHL012W (P38709)
- Salmonella typhi: galF (P0A2K8)
- Salmonella typhimurium (strain LT2 / SGSC1412 / ATCC 700720): galF (P0A2K7)
- Schizosaccharomyces pombe (strain 972 / ATCC 24843) (Fission yeast): fyu1 (P78811), SPCC794.10 (O59819)
- Shigella flexneri: galF (P37776), galU (P0AEP6)
- Solanum tuberosum (Potato): P19595
- Staphylococcus aureus (strain COL): gtaB (Q5HD54)
- Staphylococcus aureus (strain MRSA252): gtaB (Q6GDU6)
- Staphylococcus aureus (strain MSSA476): gtaB (Q6G6H5)
- Staphylococcus aureus (strain MW2): gtaB (Q8NUU9)
- Staphylococcus aureus (strain Mu50 / ATCC 700699): gtaB (Q99RD4)
- Staphylococcus aureus (strain N315): gtaB (Q7A3J9)
- Staphylococcus aureus (strain NCTC 8325 / PS 47): gtaB (Q2G1T6)
- Staphylococcus aureus (strain USA300): gtaB (Q2FE05)
- Staphylococcus aureus (strain bovine RF122 / ET3-1): gtaB (Q2YW63)
- Staphylococcus epidermidis (strain ATCC 12228 / FDA PCI 1200): gtaB (Q8CR67)
- Staphylococcus epidermidis (strain ATCC 35984 / DSM 28319 / BCRC 17069 / CCUG 31568 / BM 3577 / RP62A): gtaB (Q5HLD1)
- Staphylococcus haemolyticus (strain JCSC1435): gtaB (Q4L8Y7)
- Staphylococcus saprophyticus subsp. saprophyticus (strain ATCC 15305 / DSM 20229 / NCIMB 8711 / NCTC 7292 / S-41): gtaB1 (Q4A122), gtaB2 (Q49VP4)
- Streptococcus pneumoniae: cap3C (Q54800)
- Streptococcus pneumoniae serotype 4 (strain ATCC BAA-334 / TIGR4): cap4C (P58313)
- Streptococcus pyogenes: hasC (P0C0I8)
- Streptococcus pyogenes serotype M1: hasC1 (P0C0I9), hasC2 (P67068)
- Streptococcus pyogenes serotype M18 (strain MGAS8232): hasC1 (Q8NKW9), hasC2 (P67070)
- Streptococcus pyogenes serotype M3 (strain ATCC BAA-595 / MGAS315): hasC1 (P0DG70), hasC2 (P0DG72)
- Streptococcus pyogenes serotype M3 (strain SSI-1): hasC1 (P0DG71), hasC2 (P0DG73)
- Streptococcus pyogenes serotype M6 (strain ATCC BAA-946 / MGAS10394): hasC1 (Q5XE04), hasC2 (Q5X9A7)
- Sulfurisphaera tokodaii (strain DSM 16993 / JCM 10545 / NBRC 100140 / 7) (Sulfolobus tokodaii): STK_04520 (Q975F9)
- Sus scrofa (Pig): UGP2 (P79303)
- Synechocystis sp. (strain ATCC 27184 / PCC 6803 / Kazusa): cugP (P74285)
- Verticillium dahliae (strain VdLs.17 / ATCC MYA-4575 / FGSC 10137) (Verticillium wilt): UGP (G2X002)
